Breast cancer type 1 susceptibility protein homolog (gene BRCA1, UniProt Q864U1, BMDBP01041)

Organism: Bos taurus
Type: enzyme
EC: 2.3.2.27
General function: Involved in DNA binding
Specific function: E3 ubiquitin-protein ligase that specifically mediates the formation of 'Lys-6'-linked polyubiquitin chains and plays a central role in DNA repair by facilitating cellular responses to DNA damage. It is unclear whether it also mediates the formation of other types of polyubiquitin chains. The E3 ubiquitin-protein ligase activity is required for its tumor suppressor function. The BRCA1-BARD1 heterodimer coordinates a diverse range of cellular pathways such as DNA damage repair, ubiquitination and transcriptional regulation to maintain genomic stability. Regulates centrosomal microtubule nucleation. Required for normal cell cycle progression from G2 to mitosis. Required for appropriate cell cycle arrests after ionizing irradiation in both the S-phase and the G2 phase of the cell cycle. Involved in transcriptional regulation of P21 in response to DNA damage. Required for FANCD2 targeting to sites of DNA damage. May function as a transcriptional regulator. Inhibits lipid synthesis by binding to inactive phosphorylated ACACA and preventing its dephosphorylation. Contributes to homologous recombination repair (HRR) via its direct interaction with PALB2, fine-tunes recombinational repair partly through its modulatory role in the PALB2-dependent loading of BRCA2-RAD51 repair machinery at DNA breaks. Component of the BRCA1-RBBP8 complex which regulates CHEK1 activation and controls cell cycle G2/M checkpoints on DNA damage via BRCA1-mediated ubiquitination of RBBP8. Acts as a transcriptional activator.

Pathways
Protein modification; Protein ubiquitination

Associated metabolites
Zinc